A KEGG ortholog group

Functional classification
KEGG Orthology (KO) > Brite Hierarchies > Protein families: signaling and cellular processes > Cilium and associated proteins
KEGG Orthology (KO) > Brite Hierarchies > Protein families: signaling and cellular processes > Domain-containing proteins not elsewhere classified
Cilium and associated proteins > Motile cilia and associated proteins > Sperm associated proteins
Domain-containing proteins not elsewhere classified > Other domain-containing proteins > RRM domain-containing proteins

The ortholog described above: SRA stem-loop-interacting RNA-binding protein, mitochondrial
KEGG ortholog K25095
Symbol: SLIRP

Genes in model organisms
Homo sapiens (human): SLIRP
Mus musculus (house mouse): Slirp
Drosophila melanogaster (fruit fly): SLIRP1, SLIRP2
Caenorhabditis elegans (nematode): slrp-1
Rattus norvegicus (rat): Slirp
Danio rerio (zebrafish): slirp

References
Hatchell EC et al. SLIRP, a small SRA binding protein, is a nuclear receptor corepressor. Mol Cell 22:657-68 (2006) PMID:16762838
